EC 4.1.1.40: hydroxypyruvate decarboxylase

Other names: hydroxypyruvate carboxy-lyase
Class: Lyases (EC 4.-.-.-) > Carbon-carbon lyases (EC 4.1.-.-) > Carboxy-lyases (EC 4.1.1.-)
Reaction catalysed:
- 3-hydroxypyruvate + H(+) = glycolaldehyde + CO2
Rhea reactions: 3-hydroxypyruvate + H(+) = glycolaldehyde + CO2 (RHEA:20561)
